00640 - Propanoate metabolism in Parageobacillus thermoglucosidasius
Subsystem of Parageobacillus thermoglucosidasius NCIMB 11955 genome-scale model (BioModels BIOMD0000001084), a genome-scale metabolic model of Parageobacillus thermoglucosidasius. It holds 59 reactions and 50 genes.

reaction | equation | compartment | EC | gene rule | PMID
SUCOAS: Succinate:CoA ligase (ADP-forming) | CoA + ATP + Succinate <=> Succinyl-CoA + ADP + Orthophosphate | cytosol | 6.2.1.5 | RTMO04156 or RTMO04574 | -
MMM2: (R)-Methylmalonyl-CoA CoA-carbonylmutase | Succinyl-CoA + 5 H+ => L-Methylmalonyl-CoA | cytosol | 5.4.99.2 | RTMO04208 or RTMO03806 or RTMO01135 | -
MME: Methylmalonyl-CoA epimerase | (S)-2-Methyl-3-oxopropanoyl-CoA + 4 H+ <=> L-Methylmalonyl-CoA | cytosol | 5.1.99.1 | RTMO01130 | -
MMTSAOR: L-Methylmalonyl-CoA Dehydrogenase | L-Methylmalonyl-CoA + NADH => (S)-Methylmalonate semialdehyde + CoA + NAD+ + 3 H+ | cytosol | 1.2.1.- | RTMO01648 or RTMO01382 | -
MMSDH: (S)-Methylmalonate semialdehyde:NAD+ oxidoreductase (CoA-propanoylating) | (S)-Methylmalonate semialdehyde + CoA + NAD+ => CO2 + NADH + Propanoyl-CoA | cytosol | 1.2.1.27 | RTMO01648 or RTMO01382 | -
PTA2: propanoyl-CoA:phosphate propanoyltransferase | Orthophosphate + Propanoyl-CoA => CoA + Propanoyl phosphate | cytosol | 2.3.1.222 | RTMO04839 | -
PPAPPT: ATP:propanoate phosphotransferase | Propanoyl phosphate + ADP => Propanoate + ATP + H+ | cytosol | 2.7.2.15 | RTMO00945 | -
PRPNTEAT: ATP:propanoate adenylyltransferase | Propanoate + ATP + 2 H+ => Propionyladenylate + Pyrophosphate | cytosol | 6.2.1.1, 6.2.1.17 | RTMO00940 or RTMO01624 or RTMO02405 or RTMO02238 | -
PAMPT: Propionyladenylate:CoA propionyltransferase | Propionyladenylate + CoA => AMP + H+ + Propanoyl-CoA | cytosol | 6.2.1.1, 6.2.1.17 | RTMO02238 or RTMO00940 or RTMO02405 or RTMO01624 | -
PPCOAC: propanoyl-CoA:carbon-dioxide ligase (ADP-forming) | ATP + HCO3- + Propanoyl-CoA => (S)-2-Methyl-3-oxopropanoyl-CoA + H+ + ADP + Orthophosphate | cytosol | 6.4.1.3 | RTMO03335 or RTMO03340 | -
LDH_L: (S)-Lactate:NAD+ oxidoreductase | (S)-Lactate + NAD+ <=> Pyruvate + NADH + H+ | cytosol | 1.1.1.27 | RTMO04782 or RTMO04783 | -
PFL: Acetyl-CoA:formate C-acetyltransferase | CoA + Pyruvate => Acetyl-CoA + Formate | cytosol | 2.3.1.54 | RTMO02835 or RTMO02836 | -
PTAr: acetyl-CoA:phosphate acetyltransferase | Acetyl-CoA + H+ + Orthophosphate => CoA + Acetyl phosphate | cytosol | 2.3.1.8 | RTMO04839 | -
ACKr: ATP:acetate phosphotransferase | Acetyl phosphate + ADP => ATP + Acetate + H+ | cytosol | 2.7.2.15, 2.7.2.1 | RTMO00945 | -
ACS: Acetate:CoA ligase (AMP-forming) | CoA + ATP + Acetate => Pyrophosphate + AMP + Acetyl-CoA | cytosol | 6.2.1.1 | RTMO00940 or RTMO01624 or RTMO02405 or RTMO02238 | -
ACACT1: Acetyl-CoA:acetyl-CoA C-acetyltransferase | 2 Acetyl-CoA + H+ <=> CoA + Acetoacetyl-CoA | cytosol | 2.3.1.9 | RTMO01628 or RTMO00176 | -
ACCOAC: acetyl-CoA:carbon-dioxide ligase (ADP-forming) | ATP + Acetyl-CoA + HCO3- => Malonyl-CoA + ADP + Orthophosphate | cytosol | 6.4.1.2 | RTMO00015 or RTMO02432 or RTMO02431 | -
MALCOAOR: 3-oxopropanoate:NADP+ oxidoreductase (CoA-malonylating) | NADPH + Malonyl-CoA => CoA + 3-Oxopropanoate + NADP+ | cytosol | 1.2.1.75 | RTMO01648 or RTMO01382 | -
MMSAD3: 3-Oxopropanoate:NAD+ oxidoreductase (decarboxylating, CoA-acetylating) | CoA + 3-Oxopropanoate + NAD+ => CO2 + Acetyl-CoA + NADH | cytosol | 1.2.1.18 | RTMO01648 or RTMO01382 | -
ACACT2: butanoyl-CoA:acetyl-CoA C-butanoyltransferase | Butanoyl-CoA + Acetyl-CoA <=> CoA + 3-Oxohexanoyl-CoA | cytosol | 2.3.1.9, 2.3.1.16 | RTMO02611 or RTMO00176 or RTMO02305 or RTMO01628 or RTMO03780 | -
MSAOR: 3-Oxopropanoate:NADP+ oxidoreductase (decarboxylating, CoA-acetylating) | CoA + 3-Oxopropanoate + NADP+ => CO2 + Acetyl-CoA + NADPH | cytosol | 1.2.1.18 | RTMO01648 or RTMO01382 | -
APAT2rm: beta-alanine:2-oxoglutarate aminotransferase | 2-Oxoglutarate + beta-Alanine => 3-Oxopropanoate + L-Glutamate | cytosol | 2.6.1.19, 2.6.1.55 | RTMO01695 or RTMO01698 | -
MMSAD1: 2-Methyl-3-oxopropanoate:NAD+ oxidoreductase (CoA-propanoylating) | CoA + 2-Methyl-3-oxopropanoate + NAD+ + H+ => CO2 + NADH + Propanoyl-CoA | cytosol | 1.2.1.27 | RTMO01648 or RTMO01382 | -
ACACT10m: acetyl-CoA:propanoyl-CoA 2-C-acetyltransferase | CoA + 2-Methylacetoacetyl-CoA => Acetyl-CoA + Propanoyl-CoA | cytosol | 2.3.1.9, 2.3.1.16 | RTMO00176 or RTMO02611 or RTMO02305 or RTMO03780 or RTMO01628 | -
2HBO: 2-Hydroxybutyrate:NAD+ oxidoreductase | 2-Hydroxybutanoic acid + NAD+ => NADH + 2 H+ + 2-Oxobutanoate | cytosol | 1.1.1.27 | RTMO04783 or RTMO04782 | -
OBTFL: propanoyl-CoA:formate C-propanoyltransferase | CoA + H+ + 2-Oxobutanoate => Formate + Propanoyl-CoA | cytosol | 2.3.1.-, 2.3.1.54 | RTMO02835 or RTMO02836 | -
OBO2OR: 2-oxobutanoate:oxygen 2-oxidoreductase (phosphorylating) | Oxygen + 2 H+ + Orthophosphate + 2-Oxobutanoate => CO2 + H2O2 + Propanoyl phosphate | cytosol | 1.2.3.- | RTMO05978 | -
MGSA: glycerone-phosphate phosphate-lyase (methylglyoxal-forming) | Glyceronephosphate => Methylglyoxal + H+ + Orthophosphate | cytosol | 4.2.3.3 | RTMO04202 | -
GLYCDx: glycerol:NAD+ 2-oxidoreductase | Glycerol + NAD+ <=> Glycerone + NADH + H+ | cytosol | 1.1.1.6 | RTMO01554 or RTMO03920 | -
ACOAD1f: butanoyl-CoA:electron-transfer flavoprotein 2,3-oxidoreductase | Butanoyl-CoA + FAD => Crotonoyl-CoA + FADH2 | cytosol | 1.3.8.1 | RTMO02304 or RTMO01260 or RTMO00865 or RTMO01925 | -
HBCOAH: enoyl-CoA hydratase | H2O + Crotonoyl-CoA + 3 H+ => 3-Hydroxybutanoyl-CoA | cytosol | 4.2.1.17 | RTMO02614 or RTMO01440 or RTMO02615 or RTMO02306 | -
ECOAH1: (S)-3-hydroxybutanoyl-CoA hydro-lyase | (S)-3-Hydroxybutanoyl-CoA <=> H2O + Crotonoyl-CoA | cytosol | 4.2.1.17 | RTMO05997 | -
ACOAD7f: palmitoyl-CoA:electron-transfer flavoprotein 2,3-oxidoreductase | Palmitoyl-CoA + FAD <=> trans-Hexadec-2-enoyl-CoA + FADH2 | cytosol | 1.3.3.6, 1.3.8.7, 1.3.8.8, 1.3.8.9, 1.3.99.- | RTMO01260 or RTMO02304 or RTMO00865 or RTMO04474 or RTMO01925 | -
ECOAH7: (S)-3-Hydroxyhexadecanoyl-CoA hydro-lyase | (S)-3-Hydroxyhexadecanoyl-CoA <=> H2O + trans-Hexadec-2-enoyl-CoA | cytosol | 4.2.1.17, 4.2.1.74 | RTMO01440 or RTMO02306 or RTMO02614 or RTMO02615 | -
ABTA: 4-aminobutanoate:2-oxoglutarate aminotransferase | 2-Oxoglutarate + 4-Aminobutanoate => Succinate semialdehyde + L-Glutamate | cytosol | 2.6.1.19 | RTMO01695 or RTMO01698 | -
MERCPPYROR: 3-Mercaptolactate:NAD+ oxidoreductase | Mercaptopyruvate + NADH + H+ => 3-Mercaptolactate + NAD+ | cytosol | 1.1.1.27 | RTMO04783 or RTMO04782 | -
ACOAD3f: octanoyl-CoA:electron-transfer flavoprotein 2-oxidoreductase | FAD + Octanoyl-CoA <=> trans-Oct-2-enoyl-CoA + FADH2 | cytosol | 1.3.3.6, 1.3.8.7, 1.3.8.8, 1.3.99.- | RTMO01260 or RTMO01925 or RTMO02304 or RTMO04474 or RTMO00865 | -
ECOAH3: (S)-Hydroxyoctanoyl-CoA hydro-lyase | (S)-Hydroxyoctanoyl-CoA <=> H2O + trans-Oct-2-enoyl-CoA | cytosol | 4.2.1.17, 4.2.1.74 | RTMO02614 or RTMO02306 or RTMO02615 or RTMO01440 | -
GCCc: dihydrolipoylprotein:NAD+ oxidoreductase | Dihydrolipoylprotein + NAD+ => Lipoylprotein + NADH + H+ | cytosol | 1.8.1.4 | RTMO00135 or RTMO01152 or RTMO00827 | -
ACOAD5f: lauroyl-CoA:electron-transfer flavoprotein 2,3-oxidoreductase | FAD + Lauroyl-CoA <=> FADH2 + 2-trans-Dodecenoyl-CoA | cytosol | 1.3.3.6, 1.3.8.7, 1.3.8.8, 1.3.99.- | RTMO01260 or RTMO02304 or RTMO00865 or RTMO04474 or RTMO01925 | -
ECOAH5: (S)-3-Hydroxydodecanoyl-CoA hydro-lyase | (S)-3-Hydroxydodecanoyl-CoA <=> H2O + 2-trans-Dodecenoyl-CoA | cytosol | 4.2.1.17, 4.2.1.74 | RTMO02614 or RTMO02615 or RTMO02306 or RTMO01440 | -
ACOAD6f: tetradecanoyl-CoA:electron-transfer flavoprotein 2,3-oxidoreductase | FAD + Tetradecanoyl-CoA <=> trans-Tetradec-2-enoyl-CoA + FADH2 | cytosol | 1.3.3.6, 1.3.8.7, 1.3.8.8, 1.3.8.9, 1.3.99.- | RTMO02304 or RTMO00865 or RTMO01260 or RTMO01925 or RTMO04474 | -
ECOAH6: (S)-3-Hydroxytetradecanoyl-CoA hydro-lyase | (S)-3-Hydroxytetradecanoyl-CoA <=> H2O + trans-Tetradec-2-enoyl-CoA | cytosol | 4.2.1.17, 4.2.1.74 | RTMO02614 or RTMO01440 or RTMO02306 or RTMO02615 | -
ECOAH9ir: (2S,3S)-3-Hydroxy-2-methylbutanoyl-CoA hydro-liase | (2S,3S)-3-Hydroxy-2-methylbutanoyl-CoA => H2O + 2-Methylbut-2-enoyl-CoA | cytosol | 4.2.1.17 | RTMO02614 or RTMO02615 or RTMO02306 or RTMO01440 | -
SMBCOAOR: (S)-2-methylbutanoyl-CoA:acceptor 2,3-oxidoreductase | (S)-2-Methylbutanoyl-CoA + FAD <=> FADH2 + 3 H+ + 2-Methylbut-2-enoyl-CoA | cytosol | 1.3.8.1, 1.3.8.7, 1.3.99.12 | RTMO01260 or RTMO01925 | -
ECOAH4: (S)-Hydroxydecanoyl-CoA hydro-lyase | (S)-Hydroxydecanoyl-CoA + 3 H+ <=> trans-Dec-2-enoyl-CoA + H2O | cytosol | 4.2.1.17, 4.2.1.74 | RTMO02306 or RTMO01440 or RTMO02614 or RTMO02615 | -
ACOAD4f: decanoyl-CoA:electron-transfer flavoprotein 2,3-oxidoreductase | Decanoyl-CoA + FAD + 3 H+ <=> trans-Dec-2-enoyl-CoA + FADH2 | cytosol | 1.3.3.6, 1.3.8.7, 1.3.8.8, 1.3.99.- | RTMO01260 or RTMO02304 or RTMO04474 or RTMO01925 or RTMO00865 | -
ECOAH2: (S)-Hydroxyhexanoyl-CoA hydro-lyase | (S)-Hydroxyhexanoyl-CoA <=> H2O + trans-Hex-2-enoyl-CoA | cytosol | 4.2.1.17, 4.2.1.74 | RTMO01440 or RTMO02614 or RTMO02306 or RTMO02615 | -
ACOAD2f: hexanoyl-CoA:electron-transfer flavoprotein 2,3-oxidoreductase | Hexanoyl-CoA + FAD <=> trans-Hex-2-enoyl-CoA + FADH2 | cytosol | 1.3.3.6, 1.3.8.1, 1.3.8.7, 1.3.8.8, 1.3.99.- | RTMO01260 or RTMO04474 or RTMO01925 or RTMO02304 or RTMO00865 | -
ENCOAT: 2-methylpropanoyl-CoA:enzyme N6-(dihydrolipoyl)lysine S-(2-methylpropanoyl)transferase | CoA + Enzyme N6-(S-[2-methylpropanoyl]dihydrolipoyl)lysine + H+ => Dihydrolipoamide-E + 2-Methylpropanoyl-CoA | cytosol | 2.3.1.168 | RTMO01147 | -
EN6LYOR: enzyme N6-(dihydrolipoyl)lysine:NAD+ oxidoreductase | Dihydrolipoamide-E + NAD+ <=> Enzyme N6-(lipoyl)lysine + NADH + H+ | cytosol | 1.8.1.4 | RTMO00135 or RTMO00827 or RTMO01152 | -
MHOPT: 3-methyl-2-oxobutanoate dehydrogenase (2-methylpropanoyl-transferring) | Enzyme N6-(lipoyl)lysine + 2-Methyl-1-hydroxypropyl-ThPP => Enzyme N6-(S-[2-methylpropanoyl]dihydrolipoyl)lysine + Thiamine diphosphate | cytosol | 1.2.4.4 | RTMO01150 or RTMO01149 | -
MOD: 3-methyl-2-oxobutanoate dehydrogenase (2-methylpropanoyl-transferring) | 3-Methyl-2-oxobutanoic + Thiamine diphosphate + H+ => CO2 + 2-Methyl-1-hydroxypropyl-ThPP | cytosol | 1.2.4.4 | RTMO01150 or RTMO01149 | -
MOD_4mop: 3-methyl-2-oxobutanoate dehydrogenase (2-methylpropanoyl-transferring) | 4-Methyl-2-oxopentanoate + Thiamine diphosphate + H+ => CO2 + 3-Methyl-1-hydroxybutyl-ThPP | cytosol | 1.2.4.4 | RTMO01149 or RTMO01150 | -
MHTPPT: 3-methyl-2-oxobutanoate dehydrogenase (2-methylpropanoyl-transferring) | Enzyme N6-(lipoyl)lysine + 3-Methyl-1-hydroxybutyl-ThPP => [Dihydrolipoyllysine-residue-(2-methylpropanoyl)transferase]-S-(3-methylbutanoyl)dihydrolipoyllysine + Thiamine diphosphate | cytosol | 1.2.4.4 | RTMO01150 or RTMO01149 | -
IVCOAR: 3-methylbutanoyl-CoA:enzyme N6-(dihydrolipoyl)lysine S-(3-methylbutanoyl)transferase | CoA + [Dihydrolipoyllysine-residue-(2-methylpropanoyl)transferase]-S-(3-methylbutanoyl)dihydrolipoyllysine + H+ => Dihydrolipoamide-E + 3-Methylbutanoyl-CoA | cytosol | 2.3.1.168 | RTMO01147 | -
MOD_3mop: 3-methyl-2-oxobutanoate dehydrogenase (2-methylpropanoyl-transferring) | (S)-3-Methyl-2-oxopentanoic + Thiamine diphosphate + H+ => CO2 + 2-Methyl-1-hydroxybutyl-ThPP | cytosol | 1.2.4.4 | RTMO01150 or RTMO01149 | -
MHOBT: 3-methyl-2-oxobutanoate dehydrogenase (2-methylpropanoyl-transferring) | Enzyme N6-(lipoyl)lysine + 2-Methyl-1-hydroxybutyl-ThPP => S-(2-Methylbutanoyl)-dihydrolipoamide-E + Thiamine diphosphate | cytosol | 1.2.4.4 | RTMO01150 or RTMO01149 | -
MBTCOAT: (S)-2-methylbutanoyl-CoA:enzyme N6-(dihydrolipoyl)lysine S-(2-methylbutanoyl)transferase | S-(2-Methylbutanoyl)-dihydrolipoamide-E + CoA + 4 H+ => Dihydrolipoamide-E + (S)-2-Methylbutanoyl-CoA | cytosol | 2.3.1.168 | RTMO01147 | -